Organism: Anaeromyxobacter dehalogenans (strain 2CP-C)

Sub-pathway: L-tryptophan from chorismate
Step 2 of 5: Anthranilate phosphoribosyltransferase, gene trpD (Adeh_4054), UniProt Q2IGV6, EC 2.4.2.18
  N-(5-phospho-beta-D-ribosyl)anthranilate + diphosphate = 5-phospho-alpha-D-ribose 1-diphosphate + anthranilate [RHEA:11768]
  Cofactors: Mg(2+)
  Evidence for the pathway: by sequence model

Pathway: L-tryptophan biosynthesis (amino-acid biosynthesis) in Anaeromyxobacter dehalogenans (strain 2CP-C).
